Liu2019 - Clostridium ljungdahlii metabolism model (BioModels MODEL2204200003): Transport reactions
Organism: Clostridium ljungdahlii
99 reactions and 121 genes.

reaction | equation | compartment | EC | gene rule | PMID
acetate reversible transport via proton symport | Acetate [extracellular space] + H+ [extracellular space] <-> Acetate [cytosol] + H+ [cytosol] | several | - | - | -
allantoin transport in via proton symport | Allantoin [extracellular space] + H+ [extracellular space] <-> Allantoin [cytosol] + H+ [cytosol] | several | - | CLJU_c15350 or CLJU_c15320 | -
L-arabinose transport via ABC system | L-Arabinose [extracellular space] + ATP [cytosol] + H2O [cytosol] -> ADP [cytosol] + L-Arabinose [cytosol] + H+ [cytosol] + Phosphate [cytosol] | several | 3.6.3.17 | CLJU_c01980 | -
L-arabinose transport via proton symport | L-Arabinose [extracellular space] + H+ [extracellular space] <-> L-Arabinose [cytosol] + H+ [cytosol] | several | - | CLJU_c01250 | -
L-arganine reversible transport via proton symport | L-Arginine [extracellular space] + H+ [extracellular space] <-> L-Arginine [cytosol] + H+ [cytosol] | several | - | (CLJU_c04750 and CLJU_c04760) or CLJU_c21450 or CLJU_c28050 | -
Clostridium ljungdahlii biomass objective function (iAF1xxx) - WT - with 46.666 GAM estimate | 0.000223 10-Formyltetrahydrofolate [cytosol] + 0.000223 5-Methyltetrahydrofolate [cytosol] + 0.000279 Acetyl-CoA [cytosol] + 0.000223 Adenosylcobalamin [cytosol] + 0.385133 L-Alanine [cytosol] + 0.000223 S-Adenosyl-L-methionine [cytosol] + 0.221767 L-Arginine [cytosol] + 0.180728 L-Asparagine [cytosol] + 0.180728 L-Aspartate [cytosol] + 46.719 ATP [cytosol] + 2e-06 Biotin [cytosol] + 0.005098 Calcium [cytosol] + 0.000223 chorismate [cytosol] + 0.005098 Chloride [cytosol] + 0.002669 cardiolipin (tetratetradecanoyl, n-C14:0) [cytosol] + 0.008057 cardiolipin (tetrahexadecanoyl, n-C16:0) [cytosol] + 0.011798 cardiolipin (tetrahexadec-9-enoyl, n-C16:1) [cytosol] + 0.000471 cardiolipin (tetraoctadec-11-enoyl, n-C18:1) [cytosol] + 0.000167 CoA [cytosol] + 2.5e-05 Co2+ [cytosol] + 0.040484 CTP [cytosol] + 0.000694 Cu2+ [cytosol] + 0.068661 L-Cysteine [cytosol] + 0.029167 dATP [cytosol] + 0.013104 dCTP [cytosol] + 0.013104 dGTP [cytosol] + 0.029167 dTTP [cytosol] + 0.000223 FAD [cytosol] + 0.013822 Fe2+ [cytosol] + 0.197302 L-Glutamine [cytosol] + 0.197302 L-Glutamate [cytosol] + 0.459319 Glycine [cytosol] + 0.065225 GTP [cytosol] + 42.656 H2O [cytosol] + 0.071028 L-Histidine [cytosol] + 0.217821 L-Isoleucine [cytosol] + 0.191179 potassium [cytosol] + 0.337781 L-Leucine [cytosol] + 0.257282 L-Lysine [cytosol] + 3.1e-05 Malonyl-CoA [cytosol] + 0.115224 L-Methionine [cytosol] + 0.008496 magnesium [cytosol] + 0.000223 5,10-Methylenetetrahydrofolate [cytosol] + 0.000677 Mn2+ [cytosol] + 7e-06 Molybdate [cytosol] + 0.006457 two linked disacharide tetrapeptide murein units (uncrosslinked, middle of chain) [extracellular space] + 0.006538 two disacharide linked murein units, tetrapeptide corsslinked tetrapeptide (A2pm->D-ala) (middle of chain) [extracellular space] + 0.000807 three disacharide linked murein units (tetrapeptide crosslinked tetrapeptide (A2pm->D-ala) & tetrapeptide corsslinked tetrapeptide (A2pm->D-ala)) (middle of chain) [extracellular space] + 0.001787 NAD+ [cytosol] + 4.5e-05 NADH [cytosol] + 0.000112 NADP+ [cytosol] + 0.000335 NADPH [cytosol] + 0.012745 Ammonium [cytosol] + 0.000316 nickel [cytosol] + 0.040045 phosphatidylethanolamine (ditetradecanoyl, n-C14:0) [cytosol] + 0.120861 phosphatidylethanolamine (dihexadecanoyl, n-C16:0) [cytosol] + 0.176979 phosphatidylethanolamine (dihexadec-9enoyl, n-C16:1) [cytosol] + 0.00707 phosphatidylethanolamine (dioctadec-11-enoyl, n-C18:1) [cytosol] + 0.00961 Phosphatidylglycerol (ditetradecanoyl, n-C14:0) [cytosol] + 0.029005 Phosphatidylglycerol (dihexadecanoyl, n-C16:0) [cytosol] + 0.042474 Phosphatidylglycerol (dihexadec-9-enoyl, n-C16:1) [cytosol] + 0.001696 Phosphatidylglycerol (dioctadec-11-enoyl, n-C18:1) [cytosol] + 0.1389 L-Phenylalanine [cytosol] + 0.165733 L-Proline [cytosol] + 0.000223 Pyridoxal 5'-phosphate [cytosol] + 0.000223 Riboflavin [cytosol] + 0.161787 L-Serine [cytosol] + 0.004248 Sulfate [cytosol] + 0.015433 glycerol teichoic acid (n=25), unlinked, D-ala (specific CL) [cytosol] + 0.000223 5,6,7,8-Tetrahydrofolate [cytosol] + 0.000223 Thiamine diphosphate [cytosol] + 0.190199 L-Threonine [cytosol] + 0.042617 L-Tryptophan [cytosol] + 0.103386 L-Tyrosine [cytosol] + 5.5e-05 Undecaprenyl diphosphate [cytosol] + 0.043698 UTP [cytosol] + 0.317261 L-Valine [cytosol] + 0.000333 Zinc [cytosol] -> 46.666 ADP [cytosol] + 46.666 H+ [cytosol] + 46.6618 Phosphate [cytosol] + 0.286968 Diphosphate [cytosol] | several | - | - | -
L-asparagine reversible transport via proton symport | L-Asparagine [extracellular space] + H+ [extracellular space] <-> L-Asparagine [cytosol] + H+ [cytosol] | several | - | - | -
L-aspartate transport in via proton symport | L-Aspartate [extracellular space] + H+ [extracellular space] -> L-Aspartate [cytosol] + H+ [cytosol] | several | - | - | -
ATP synthase (four protons for one ATP) | ADP [cytosol] + 4 H+ [extracellular space] + Phosphate [cytosol] <-> ATP [cytosol] + H2O [cytosol] + 3 H+ [cytosol] | several | 3.6.3.14 | CLJU_c02370 and CLJU_c02380 and CLJU_c02390 and CLJU_c02400 and CLJU_c02410 and CLJU_c02420 and CLJU_c02430 and CLJU_c02440 and CLJU_c02360 | -
(R,R)-butanediol transport | (R,R)-2,3-Butanediol [cytosol] <-> (R,R)-2,3-Butanediol [extracellular space] | several | - | - | -
Biotin uptake | Biotin [extracellular space] + H+ [extracellular space] -> Biotin [cytosol] + H+ [cytosol] | several | - | CLJU_c24470 | -
Butanol transport by diffusion | butanol [extracellular space] -> butanol [cytosol] | several | - | - | - Closed in the default model.
Butyrate transport (diffusion) | Butyrate (n-C4:0) [extracellular space] -> Butyrate (n-C4:0) [cytosol] | several | - | - | - Closed in the default model.
calcium transport via ABC system | ATP [cytosol] + Calcium [extracellular space] + H2O [cytosol] -> ADP [cytosol] + Calcium [cytosol] + H+ [cytosol] + Phosphate [cytosol] | several | 3.6.3, 3.6.3.8 | - | -
Citrulline reversible transport via proton symport | L-Citrulline [extracellular space] + H+ [extracellular space] <-> L-Citrulline [cytosol] + H+ [cytosol] | several | - | - | -
chloride transport via proton antiport (2:1) (periplasm) | 2 Chloride [extracellular space] + H+ [cytosol] <-> 2 Chloride [cytosol] + H+ [extracellular space] | several | - | - | -
CO2 transporter via diffusion | CO2 [extracellular space] <-> CO2 [cytosol] | several | - | - | -
Cobalt transport via ABC system | ATP [cytosol] + Co2+ [extracellular space] + H2O [cytosol] -> ADP [cytosol] + Co2+ [cytosol] + H+ [cytosol] + Phosphate [cytosol] | several | - | - | -
CO transporter via diffusion | Carbon monoxide [cytosol] <-> Carbon monoxide [extracellular space] | several | - | - | -
cytosine transport in via proton symport | Cytosine [extracellular space] + H+ [extracellular space] -> Cytosine [cytosol] + H+ [cytosol] | several | - | CLJU_c27940 or CLJU_c19220 | -
L-cysteine transport via ABC system | ATP [cytosol] + L-Cysteine [extracellular space] + H2O [cytosol] -> ADP [cytosol] + L-Cysteine [cytosol] + H+ [cytosol] + Phosphate [cytosol] | several | 3.6.3.21 | - | -
Copper transport via ABC system | ATP [cytosol] + Cu2+ [extracellular space] + H2O [cytosol] -> ADP [cytosol] + Cu2+ [cytosol] + H+ [cytosol] + Phosphate [cytosol] | several | 3.6.3.4 | - | -
D-lactate transport via proton symport | H+ [extracellular space] + D-Lactate [extracellular space] <-> H+ [cytosol] + D-Lactate [cytosol] | several | - | CLJU_c21610 | -
D-Alanine transport via proton symport | D-Alanine [extracellular space] + H+ [extracellular space] -> D-Alanine [cytosol] + H+ [cytosol] | several | - | CLJU_c08330 or CLJU_c17900 | -
D-serine transport via proton symport | H+ [extracellular space] + D-Serine [extracellular space] -> H+ [cytosol] + D-Serine [cytosol] | several | - | CLJU_c08330 or CLJU_c17900 | -
ethanol reversible transport | Ethanol [extracellular space] <-> Ethanol [cytosol] | several | - | - | -
iron (II) transport via ABC system | ATP [cytosol] + Fe2+ [extracellular space] + H2O [cytosol] -> ADP [cytosol] + Fe2+ [cytosol] + H+ [cytosol] + Phosphate [cytosol] | several | - | (CLJU_c21650 and CLJU_c21660) or (CLJU_c13960 and CLJU_c13980) | -
folate transport via proton simport | Folate [extracellular space] + H+ [extracellular space] <-> Folate [cytosol] + H+ [cytosol] | several | - | - | -
formate transport in via proton symport | Formate [extracellular space] + H+ [extracellular space] -> Formate [cytosol] + H+ [cytosol] | several | - | CLJU_c37490 | -
D-fructose transport via PEP:Pyr PTS | D-Fructose [extracellular space] + Phosphoenolpyruvate [cytosol] -> D-Fructose 1-phosphate [cytosol] + Pyruvate [cytosol] | several | - | CLJU_c20590 or (CLJU_c26050 and CLJU_c26060) | -
pyruvate reversible transport via proton symport | H+ [extracellular space] + Pyruvate [extracellular space] <-> H+ [cytosol] + Pyruvate [cytosol] | several | - | - | -
D-galactonate transport via proton symport, reversible | D-Galactonate [extracellular space] + H+ [extracellular space] <-> D-Galactonate [cytosol] + H+ [cytosol] | several | - | CLJU_c13620 | -
D-galacturonate transport via proton symport, reversible | D-Galacturonate [extracellular space] + H+ [extracellular space] <-> D-Galacturonate [cytosol] + H+ [cytosol] | several | - | CLJU_c03870 | -
D-galactose transport via ABC system | ATP [cytosol] + D-Galactose [extracellular space] + H2O [cytosol] -> ADP [cytosol] + D-Galactose [cytosol] + H+ [cytosol] + Phosphate [cytosol] | several | 3.6.3.17 | CLJU_c08950 | -
D-gluconate transport via proton symport, reversible | D-Gluconate [extracellular space] + H+ [extracellular space] <-> D-Gluconate [cytosol] + H+ [cytosol] | several | - | CLJU_c11600 or CLJU_c28160 or CLJU_c00620 | -
D-glucuronate transport via proton symport, reversible | D-Glucuronate [extracellular space] + H+ [extracellular space] <-> D-Glucuronate [cytosol] + H+ [cytosol] | several | - | CLJU_c03870 | -
D-glucose transport in via proton symport | D-Glucose [extracellular space] + H+ [extracellular space] -> D-Glucose [cytosol] + H+ [cytosol] | several | - | - | -
L-glutamine transport via ABC system | ATP [cytosol] + L-Glutamine [extracellular space] + H2O [cytosol] -> ADP [cytosol] + L-Glutamine [cytosol] + H+ [cytosol] + Phosphate [cytosol] | several | 3.6.3.21 | - | -
L-glutamate transport via ABC system | ATP [cytosol] + L-Glutamate [extracellular space] + H2O [cytosol] -> ADP [cytosol] + L-Glutamate [cytosol] + H+ [cytosol] + Phosphate [cytosol] | several | 3.6.3.21 | - | -
L-glutamate transport in via proton symport | L-Glutamate [extracellular space] + H+ [extracellular space] -> L-Glutamate [cytosol] + H+ [cytosol] | several | - | CLJU_c20790 | -
Na+/glutamate symport | L-Glutamate [extracellular space] + Sodium [extracellular space] -> L-Glutamate [cytosol] + Sodium [cytosol] | several | - | CLJU_c20790 | -
Glycine betaine transport via proton symport, reversible | Glycine betaine [extracellular space] + H+ [extracellular space] <-> Glycine betaine [cytosol] + H+ [cytosol] | several | - | CLJU_c27340 or CLJU_c27820 | -
glycerol transport via channel | Glycerol [cytosol] <-> Glycerol [extracellular space] | several | - | CLJU_c15570 or CLJU_c11890 | -
glycine transport in via proton symport | Glycine [extracellular space] + H+ [extracellular space] -> Glycine [cytosol] + H+ [cytosol] | several | - | CLJU_c08330 or CLJU_c17900 | -
H2O transport via diffusion | H2O [extracellular space] <-> H2O [cytosol] | several | - | - | -
hydrogen transport | H2 [cytosol] <-> H2 [extracellular space] | several | - | - | -
L-histidine reversible transport via proton symport | H+ [extracellular space] + L-Histidine [extracellular space] <-> H+ [cytosol] + L-Histidine [cytosol] | several | - | - | -
Hydrogenase (menaquinone8: 2 protons) | H2 [cytosol] + 2 H+ [cytosol] + Menaquinone 8 [cytosol] -> 2 H+ [extracellular space] + Menaquinol 8 [cytosol] | several | - | CLJU_c28640 and CLJU_c28650 and CLJU_c28660 and CLJU_c28670 and CLJU_c23060 and CLJU_c23070 and CLJU_c23080 and CLJU_c23090 | -
L-isoleucine reversible transport via proton symport | H+ [extracellular space] + L-Isoleucine [extracellular space] <-> H+ [cytosol] + L-Isoleucine [cytosol] | several | - | CLJU_c17740 | -
Potassium ABC transporter | ATP [cytosol] + H2O [cytosol] + potassium [extracellular space] -> ADP [cytosol] + H+ [cytosol] + potassium [cytosol] + Phosphate [cytosol] | several | 3.6.3.10, 3.6.3.12 | CLJU_c39560 and CLJU_c39550 and CLJU_c39540 | -
L-leucine reversible transport via proton symport | H+ [extracellular space] + L-Leucine [extracellular space] <-> H+ [cytosol] + L-Leucine [cytosol] | several | - | CLJU_c17740 | -
L-lysine reversible transport via proton symport | H+ [extracellular space] + L-Lysine [extracellular space] <-> H+ [cytosol] + L-Lysine [cytosol] | several | - | CLJU_c21810 or CLJU_c24360 | -
maltohexaose transport via ABC system | ATP [cytosol] + H2O [cytosol] + Maltohexaose [extracellular space] -> ADP [cytosol] + H+ [cytosol] + Maltohexaose [cytosol] + Phosphate [cytosol] | several | - | CLJU_c16880 | -
Maltotriose transport via ABC system | ATP [cytosol] + H2O [cytosol] + Maltotriose [extracellular space] -> ADP [cytosol] + H+ [cytosol] + Maltotriose [cytosol] + Phosphate [cytosol] | several | 3.6.3 | CLJU_c16880 | -
maltose transport via ABC system | ATP [cytosol] + H2O [cytosol] + Maltose [extracellular space] -> ADP [cytosol] + H+ [cytosol] + Maltose [cytosol] + Phosphate [cytosol] | several | 3.6.3.19 | CLJU_c16880 | -
D-mannose transport via PEP:Pyr PTS | D-Mannose [extracellular space] + Phosphoenolpyruvate [cytosol] -> D-Mannose 6-phosphate [cytosol] + Pyruvate [cytosol] | several | - | CLJU_c02950 | -
L-methionine reversible transport via proton symport | H+ [extracellular space] + L-Methionine [extracellular space] <-> H+ [cytosol] + L-Methionine [cytosol] | several | - | - | -
magnesium transport in/out via permease (no H+) | magnesium [cytosol] <-> magnesium [extracellular space] | several | - | CLJU_c09130 or CLJU_c02970 or CLJU_c15990 or CLJU_c21890 | -
manganese transport via ABC system | ATP [cytosol] + H2O [cytosol] + Mn2+ [extracellular space] -> ADP [cytosol] + H+ [cytosol] + Mn2+ [cytosol] + Phosphate [cytosol] | several | 3.6.3.35 | - | -
manganese transport in via proton symport | H+ [extracellular space] + Mn2+ [extracellular space] -> H+ [cytosol] + Mn2+ [cytosol] | several | - | CLJU_c34340 or CLJU_c35850 or CLJU_c42390 or CLJU_c16000 | -
molybdate transport via ABC system | ATP [cytosol] + H2O [cytosol] + Molybdate [extracellular space] -> ADP [cytosol] + H+ [cytosol] + Molybdate [cytosol] + Phosphate [cytosol] | several | 3.6.3.29 | (CLJU_c22150 and CLJU_c22170 and CLJU_c22160) or (CLJU_c38080 and CLJU_c38090 and CLJU_c38100) or (CLJU_c17230 and CLJU_c17240) or (CLJU_c04890 and CLJU_c26020) or (CLJU_c04890 and CLJU_c22150 and CLJU_c22170 and CLJU_c22160) | -
sodium proton antiporter (H:NA is 2) | 2 H+ [extracellular space] + Sodium [cytosol] -> 2 H+ [cytosol] + Sodium [extracellular space] | several | - | (CLJU_c08970 and CLJU_c08880) or (CLJU_c08970 and CLJU_c40350) | -
ammonia reversible transport | Ammonium [extracellular space] <-> Ammonium [cytosol] | several | - | (CLJU_c42660 and CLJU_c42670) or CLJU_c04040 | -
nickel transport via ABC system | ATP [cytosol] + H2O [cytosol] + nickel [extracellular space] -> ADP [cytosol] + H+ [cytosol] + nickel [cytosol] + Phosphate [cytosol] | several | 3.6.3.24 | - | -
nitrite transport in via proton symport, reversible | H+ [extracellular space] + Nitrite [extracellular space] <-> H+ [cytosol] + Nitrite [cytosol] | several | - | CLJU_c23740 | -
nitrate transport in via proton symport | H+ [extracellular space] + Nitrate [extracellular space] -> H+ [cytosol] + Nitrate [cytosol] | several | - | CLJU_c23740 | -
phosphate transport via ABC system | ATP [cytosol] + H2O [cytosol] + Phosphate [extracellular space] -> ADP [cytosol] + H+ [cytosol] + 2 Phosphate [cytosol] | several | 3.6.3.27 | CLJU_c12420 | -
phosphate reversible transport via symport | H+ [extracellular space] + Phosphate [extracellular space] <-> H+ [cytosol] + Phosphate [cytosol] | several | - | CLJU_c12450 | -
Na+/Proline-L symporter | Sodium [extracellular space] + L-Proline [extracellular space] -> Sodium [cytosol] + L-Proline [cytosol] | several | - | CLJU_c20530 | -
putrescine transport via ABC system | ATP [cytosol] + H2O [cytosol] + Putrescine [extracellular space] -> ADP [cytosol] + H+ [cytosol] + Phosphate [cytosol] + Putrescine [cytosol] | several | 3.6.3.31 | CLJU_c21760 and CLJU_c21750 and CLJU_c21740 and CLJU_c21730 | -
pyridoxine transport via diffusion | Pyridoxine [extracellular space] <-> Pyridoxine [cytosol] | several | - | - | -
riboflavin transport in via proton symport | H+ [extracellular space] + Riboflavin [extracellular space] -> H+ [cytosol] + Riboflavin [cytosol] | several | - | CLJU_c02690 | -
D-ribose transport via ABC system | ATP [cytosol] + H2O [cytosol] + D-Ribose [extracellular space] -> ADP [cytosol] + H+ [cytosol] + Phosphate [cytosol] + D-Ribose [cytosol] | several | 3.6.3.17 | CLJU_c01270 and CLJU_c01260 and CLJU_c01280 | -
L-rhamnose transport via proton symport | H+ [extracellular space] + L-Rhamnose [extracellular space] -> H+ [cytosol] + L-Rhamnose [cytosol] | several | - | CLJU_c42580 | -
Ferredoxin:NAD oxidoreductase ( 2 protons traslocation) | ferredoxin (reduced form 4:2) [cytosol] + 3 H+ [cytosol] + NAD+ [cytosol] <-> ferredoxin (oxidized form 4:2) [cytosol] + 2 H+ [extracellular space] + NADH [cytosol] | several | - | CLJU_c11400 and CLJU_c11410 and CLJU_c11360 and CLJU_c11370 and CLJU_c11390 and CLJU_c11380 | -
L-serine reversible transport via proton symport | H+ [extracellular space] + L-Serine [extracellular space] <-> H+ [cytosol] + L-Serine [cytosol] | several | - | CLJU_c17900 or CLJU_c08330 | -
sulfate transport in via proton symport | H+ [extracellular space] + Sulfate [extracellular space] -> H+ [cytosol] + Sulfate [cytosol] | several | - | CLJU_c06120 or CLJU_c21180 | -
spermidine transport via ABC system | ATP [cytosol] + H2O [cytosol] + Spermidine [extracellular space] -> ADP [cytosol] + H+ [cytosol] + Phosphate [cytosol] + Spermidine [cytosol] | several | 3.6.3.31 | CLJU_c21760 and CLJU_c21750 and CLJU_c21740 and CLJU_c21730 | -
sulfate transport via ABC system | ATP [cytosol] + H2O [cytosol] + Sulfate [extracellular space] -> ADP [cytosol] + H+ [cytosol] + Phosphate [cytosol] + Sulfate [cytosol] | several | 3.6.3.25 | CLJU_c38570 | -
taurine transport via ABC system | ATP [cytosol] + H2O [cytosol] + Taurine [extracellular space] -> ADP [cytosol] + H+ [cytosol] + Phosphate [cytosol] + Taurine [cytosol] | several | 3.6.3.36 | CLJU_c26510 and CLJU_c26520 and CLJU_c26530 | -
Thiamine transport in via proton symport | H+ [extracellular space] + Thiamin [extracellular space] -> H+ [cytosol] + Thiamin [cytosol] | several | - | - | -
L-tryptophan reversible transport via proton symport | H+ [extracellular space] + L-Tryptophan [extracellular space] <-> H+ [cytosol] + L-Tryptophan [cytosol] | several | - | CLJU_c29000 | -
PBP substrate translocator | Undecaprenyl-diphospho-N-acetylmuramoyl-(N-acetylglucosamine)-L-ala-D-glu-meso-2,6-diaminopimeloyl-D-ala-D-ala [cytosol] <-> Undecaprenyl-diphospho-N-acetylmuramoyl-(N-acetylglucosamine)-L-ala-D-glu-meso-2,6-diaminopimeloyl-D-ala-D-ala [extracellular space] | several | - | CLJU_c10620 | -
undecaprenyl phosphate transport (external to cytoplasm) | Undecaprenyl phosphate [extracellular space] -> Undecaprenyl phosphate [cytosol] | several | - | - | -
uracil transport in via proton symport | H+ [extracellular space] + Uracil [extracellular space] -> H+ [cytosol] + Uracil [cytosol] | several | - | CLJU_c10730 or CLJU_c23580 or CLJU_c15320 | -
L-valine reversible transport via proton symport | H+ [extracellular space] + L-Valine [extracellular space] <-> H+ [cytosol] + L-Valine [cytosol] | several | - | CLJU_c17740 | -
xanthine transport in via proton symport | H+ [extracellular space] + Xanthine [extracellular space] -> H+ [cytosol] + Xanthine [cytosol] | several | - | CLJU_c23850 or CLJU_c15130 | -
D-xylose transport via ABC system | ATP [cytosol] + H2O [cytosol] + D-Xylose [extracellular space] -> ADP [cytosol] + H+ [cytosol] + Phosphate [cytosol] + D-Xylose [cytosol] | several | - | CLJU_c32270 | -
D-xylose transport in via proton symport | H+ [extracellular space] + D-Xylose [extracellular space] -> H+ [cytosol] + D-Xylose [cytosol] | several | - | CLJU_c18280 | -
zinc transport via ABC system | ATP [cytosol] + H2O [cytosol] + Zinc [extracellular space] -> ADP [cytosol] + H+ [cytosol] + Phosphate [cytosol] + Zinc [cytosol] | several | 3.6.3.5 | (CLJU_c22200 and CLJU_c31800 and CLJU_c31790) or (CLJU_c04010 and CLJU_c31800 and CLJU_c31790) or (CLJU_c38160 and CLJU_c31800 and CLJU_c31790) or (CLJU_c37880 and CLJU_c31800 and CLJU_c31790) | -
ZN2t | Zinc [extracellular space] <-> Zinc [cytosol] | several | - | - | -
CCGt | ATP [cytosol] + preq1 [extracellular space] -> ADP [cytosol] + H+ [cytosol] + preq1 [cytosol] | several | - | - | -
DADt | 5'-Deoxyadenosine [cytosol] -> dad-5 [extracellular space] | several | - | - | -
GLCt3 | D-Glucose [extracellular space] + Sodium [extracellular space] -> D-Glucose [cytosol] + Sodium [cytosol] | several | - | - | -
GLYCTt | glyclt [cytosol] + H+ [cytosol] -> glyclt [extracellular space] + H+ [extracellular space] | several | - | - | -
LIPOt2 | H+ [extracellular space] + lipoate [extracellular space] -> H+ [cytosol] + lipoate [cytosol] | several | - | - | -
L-methionine transport via ABC system | ATP [cytosol] + H2O [cytosol] + L-Methionine [extracellular space] -> ADP [cytosol] + H+ [cytosol] + L-Methionine [cytosol] + Phosphate [cytosol] | several | - | - | -
PNTOt | Sodium [extracellular space] + pnto-R [extracellular space] -> Sodium [cytosol] + (R)-Pantothenate [cytosol] | several | - | - | -
THRt2 | H+ [cytosol] + thr-L [extracellular space] -> H+ [extracellular space] + L-Threonine [cytosol] | several | - | - | -